RRAGC: innate immunity interactions
Curated in InnateDB. Organism: Homo sapiens.

- RPTOR interacts with RRAGC (physical association). anti tag coimmunoprecipitation, kidney cell line, PMID 18497260; affinity chromatography technology, PMID 21981924; affinity chromatography technology, PMID 18497260; affinity chromatography technology, PMID 24337580
- RRAGC interacts with MTOR (physical association). anti tag coimmunoprecipitation, kidney cell line, PMID 18497260; affinity chromatography technology, PMID 21981924; affinity chromatography technology, PMID 24337580